4-deoxy-4-sulfo-D-erythrulose (cpd48312) in ModelSEED biochemistry

formula C4H7O6S, charge -1, mass 183.156; SMILES O=C(CO)[C@H](O)CS(=O)(=O)[O-]; InChIKey IBQFBVHKUPRSDO-SCSAIBSYSA-M

MetaCyc CPD-25447

Formed in:
- 4-deoxy-4-sulfo-D-erythrose <=> 4-deoxy-4-sulfo-D-erythrulose (rxn59417)
Consumed in:
- Glyceraldehyde3-phosphate + 4-deoxy-4-sulfo-D-erythrulose <=> D-Xylulose5-phosphate + Sulfoacetaldehyde (rxn57639)